Organism: Pseudarthrobacter chlorophenolicus (strain ATCC 700700 / DSM 12829 / CIP 107037 / JCM 12360 / KCTC 9906 / NCIMB 13794 / A6) (Arthrobacter chlorophenolicus)

Sub-pathway: riboflavin from 2-hydroxy-3-oxobutyl phosphate and 5-amino-6-(D-ribitylamino)uracil
Step 1 of 2: 6,7-dimethyl-8-ribityllumazine synthase, gene ribH (Achl_1673), UniProt B8H6T9, EC 2.5.1.78
  (2S)-2-hydroxy-3-oxobutyl phosphate + 5-amino-6-(D-ribitylamino)uracil = 6,7-dimethyl-8-(1-D-ribityl)lumazine + phosphate + 2 H2O + H(+) [RHEA:26152]
  Function: Catalyzes the formation of 6,7-dimethyl-8-ribityllumazine by condensation of 5-amino-6-(D-ribitylamino)uracil with 3,4-dihydroxy-2-butanone 4-phosphate. This is the penultimate step in the biosynthesis of riboflavin.
  Evidence for the pathway: by sequence model

Pathway: riboflavin biosynthesis (cofactor biosynthesis) in Pseudarthrobacter chlorophenolicus (strain ATCC 700700 / DSM 12829 / CIP 107037 / JCM 12360 / KCTC 9906 / NCIMB 13794 / A6) (Arthrobacter chlorophenolicus).
